Pathway: N-acetylneuraminate degradation
Organism: Rhodococcus opacus (strain B4)

Class: Amino-sugar metabolism

Sub-pathway: D-fructose 6-phosphate from N-acetylneuraminate
Step 5 of 5: Glucosamine-6-phosphate deaminase, gene nagB (ROP_12490), UniProt C1AW66, EC 3.5.99.6
  alpha-D-glucosamine 6-phosphate + H2O = beta-D-fructose 6-phosphate + NH4(+) [RHEA:12172]
  Function: Catalyzes the reversible isomerization-deamination of glucosamine 6-phosphate (GlcN6P) to form fructose 6-phosphate (Fru6P) and ammonium ion.
  Evidence for the pathway: by sequence model
